Pathway figure: Apelin/APJ system: a novel promising therapy target for thrombotic diseases
Paper: Apelin/APJ system: a novel promising therapy target for thrombotic diseases. Lanfang Li, et al. Acta Biochim Biophys Sin (Shanghai). 2016 Jun;48(6):589-591. PMC4913519, F1

Caption: The antiplatelet mechanisms of apelin-13 involve integrin αIIbβ3, calcium mobilization, cGMP production, and TXA2 synthesis (A) Apelin/APJ signaling pathway may be a novel therapy target for thrombotic diseases, including PAD, ACS, MI, HA, strokes, AS, and cancers. (B) Drugs targeting at apelin/APJ include endogenous ligand apelin, elabela, natural antagonist F13A, non-peptide agonists E339-3D6 and ML233, non-peptide antagonists ML221 and ALX40-4C, and crude drug puerarin.
